iMM904: Other
Organism: Saccharomyces cerevisiae S288C
10 reactions and 11 genes.

reaction | equation | compartment | EC | gene rule | PMID
ADP ribose 2 3 cyclic phosphodiesterase | 2',3'-Cyclic AMP + H2O + H+ => Adenosine 2 phosphate | cytosol | - | CPD1 [YGR247W] | -
2 deoxyglucose 6 phosphatase | 2 Deoxy D glucose 6 phosphate + H2O => 2 Deoxy D glucose + Phosphate | cytosol | 3.1.3.68 | DOG1 [YHR044C] or DOG2 [YHR043C] | -
Trans aconitate 3 methyltransferase | Trans-Aconitate + S-Adenosyl-L-methionine => E 3 carboxyl 2 pentenedioate 5 methyl ester + S-Adenosyl-L-homocysteine | cytosol | - | TMT1 [YER175C] | -
HCO3 equilibration reaction | CO2 + H2O <=> H+ + Bicarbonate | cytosol | 4.2.1.1 | - | -
HCO3 equilibration reaction | CO2 + H2O <=> H+ + Bicarbonate | mitochondria | 4.2.1.1 | - | -
HCO3 equilibrium reaction  nuclear | CO2 + H2O <=> H+ + Bicarbonate | nucleus | 4.2.1.1 | - | -
Hydrogen peroxide reductase (thioredoxin) | Hydrogen peroxide + Reduced thioredoxin => 2 H2O + Oxidized thioredoxin | cytosol | 1.11.1.15, 1.11.1.16 | (TRX1 [YLR043C] and TSA2 [YDR453C]) or (TRX2 [YGR209C] and TSA2 [YDR453C]) | -
Hydrogen peroxide reductase  thioredoxin   mitochondrial | Hydrogen peroxide + Reduced thioredoxin <=> 2 H2O + Oxidized thioredoxin | mitochondria | 1.11.1.15, 1.11.1.16 | PRX1 [YBL064C] and TRX3 [YCR083W] | -
Thioredoxin  nuclear  irreversible | Hydrogen peroxide + Reduced thioredoxin => 2 H2O + Oxidized thioredoxin | nucleus | 1.11.1.15, 1.11.1.16 | (DOT5 [YIL010W] and TRX1 [YLR043C]) or (DOT5 [YIL010W] and TRX2 [YGR209C]) | -
Hydrogen peroxide reductase  thioredoxin   peroxisomal | Hydrogen peroxide + Reduced thioredoxin <=> 2 H2O + Oxidized thioredoxin | peroxisome/glyoxysome | 1.11.1.15, 1.11.1.16 | (AHP1 [YLR109W] and TRX1 [YLR043C]) or (AHP1 [YLR109W] and TRX2 [YGR209C]) | -

Genes: CPD1, DOG1, DOG2, TMT1, TRX1, TSA2, TRX2, PRX1, TRX3, DOT5, AHP1